Organism: Homo sapiens
Source: CollecTRI2
Regulator class: DNA-binding transcription factor
Content: signed links from curated resources and from text mining of abstracts (ExTRI2); counts in brackets are statements of an increase or a decrease

Activated targets (6):
- AKT1 (AKT serine/threonine kinase 1): ExTRI2; PMID 23499677
- CDC42 (cell division cycle 42): ExTRI2 (2 up, 0 down); PMID 23499677, 34145387
- CDH1 (cadherin 1): ExTRI2 (2 up, 0 down); PMID 32641858, 35758029
- FOS (Fos proto-oncogene, AP-1 transcription factor subunit): NTNU Curated; PMID 10544264
- KMT2E (lysine methyltransferase 2E (inactive)): ExTRI2; PMID 20617170
- PAK1 (p21 (RAC1) activated kinase 1): ExTRI2; PMID 23653363

Repressed targets (4):
- NR3C1 (nuclear receptor subfamily 3 group C member 1): ExTRI2, HTRI; PMID 2026589, 28668716
- RHOA (ras homolog family member A): ExTRI2 (5 up, 30 down); PMID 21118992, 11342655, 36516886, 12606561, 27646271, 11553710, 35758029, 29995590 and 24 more
- RHOG (ras homolog family member G): ExTRI2 (0 up, 2 down); PMID 19254711, 21779478, 11536198, 23499677
- YAP1 (Yes1 associated transcriptional regulator): ExTRI2; PMID 29934311

Targets with no sign in the literature, given a positive sign by the database's default rules (8):
- RHOC (ras homolog family member C): ExTRI2; PMID 21474314
- PTPN11 (protein tyrosine phosphatase non-receptor type 11): ExTRI2; PMID 20507639
- RHOQ (ras homolog family member Q): ExTRI2; PMID 34531530
- KIF11 (kinesin family member 11): ExTRI2; PMID 29656322
- GNRH1 (gonadotropin releasing hormone 1): ExTRI2; PMID 36178483
- RAC1 (Rac family small GTPase 1): ExTRI2; PMID 16513648
- EXOC7 (exocyst complex component 7): ExTRI2; PMID 34531530
- KDR (kinase insert domain receptor): ExTRI2; PMID 19242469

Regulator: ARHGAP35 (Rho GTPase activating protein 35)
